# MAG
Organism: Homo sapiens
Protein name: Myelin-associated glycoprotein

Ligands in cell-cell communication lists:
FN1 (Fibronectin): listed by Baccin 2019 (via LIANA), CellTalkDB, Cellinker (via LIANA), ConnectomeDB2025, EMBRACE (via LIANA), LIANA consensus, LRdb, NicheNet v1, NicheNet v2, OmniPath ligrecextra, Ramilowski 2015, connectomeDB2020, iTALK; secreted ligand; inferred from the human pair; literature supported; predicted; PMID 11423128
COL2A1 (Collagen alpha-1(II) chain): listed by Baccin 2019 (via LIANA), CellTalkDB, Cellinker (via LIANA), EMBRACE (via LIANA), LIANA consensus, LRdb, NicheNet v1, NicheNet v2, OmniPath ligrecextra, Ramilowski 2015, connectomeDB2020, iTALK; secreted ligand; literature supported; predicted; PMID 26198319, 32196115, 2446864
COL3A1 (Collagen alpha-1(III) chain): listed by Baccin 2019 (via LIANA), CellTalkDB, Cellinker (via LIANA), EMBRACE (via LIANA), LIANA consensus, LRdb, NicheNet v2, OmniPath ligrecextra, Ramilowski 2015, connectomeDB2020, iTALK; secreted ligand; literature supported; PMID 26198319, 32196115, 2446864
COL9A1 (Collagen alpha-1(IX) chain): listed by Baccin 2019 (via LIANA), CellTalkDB, Cellinker (via LIANA), EMBRACE (via LIANA), LIANA consensus, LRdb, NicheNet v2, OmniPath ligrecextra, Ramilowski 2015, connectomeDB2020, iTALK; secreted ligand; literature supported; PMID 26198319, 32196115, 2446864
COL9A2 (Collagen alpha-2(IX) chain): listed by Baccin 2019 (via LIANA), CellTalkDB, Cellinker (via LIANA), EMBRACE (via LIANA), LIANA consensus, LRdb, NicheNet v2, OmniPath ligrecextra, Ramilowski 2015, connectomeDB2020, iTALK; secreted ligand; literature supported; PMID 26198319, 32196115, 2446864
COL9A3 (Collagen alpha-3(IX) chain): listed by CellTalkDB, Cellinker (via LIANA), LIANA consensus, LRdb, NicheNet v2, OmniPath ligrecextra, Ramilowski 2015, connectomeDB2020, iTALK; secreted ligand; literature supported; PMID 32196115, 2446864
IGSF10 (Immunoglobulin superfamily member 10): listed by Cellinker (via LIANA), LIANA consensus, NicheNet v2
MAG (Myelin-associated glycoprotein): listed by CellChatDB v2, NicheNet v1, NicheNet v2; MAG signalling; cell-cell contact; KEGG: hsa04514
MXRA5 (Matrix-remodeling-associated protein 5): listed by Cellinker (via LIANA), LIANA consensus, NicheNet v2
CADM4 (Cell adhesion molecule 4): listed by Cellinker (via LIANA), NicheNet v2
IL18BP (Interleukin-18-binding protein): listed by Cellinker (via LIANA), NicheNet v2
SIGLEC15 (Sialic acid-binding Ig-like lectin 15): listed by Cellinker (via LIANA), NicheNet v2
SIGLEC8 (Sialic acid-binding Ig-like lectin 8): listed by Cellinker (via LIANA), NicheNet v2
SIGLEC9 (Sialic acid-binding Ig-like lectin 9): listed by Cellinker (via LIANA), NicheNet v2
APP (Amyloid-beta precursor protein): listed by NicheNet v1; predicted
CD33 (Myeloid cell surface antigen CD33): listed by Cellinker (via LIANA)
COL1A1 (Collagen alpha-1(I) chain): listed by NicheNet v1; predicted
COL4A1 (Collagen alpha-1(IV) chain): listed by NicheNet v1; predicted
IL6R (Interleukin-6 receptor subunit alpha): listed by Cellinker (via LIANA)
SCN2B (Sodium channel regulatory subunit beta-2): listed by Cellinker (via LIANA)